LMAN1 (lectin, mannose-binding, 1)
Signalling relations curated in SPIKE. Organism: Homo sapiens.

Interacts with: ERP44 (IP) [PMID 17805346]; VHL (Y2H) [PMID 17145710]; MCFD2 [PMID 20138881]; SNX9 [PMID 15703209]